Proposed differential diagnosis and classification of non-syndromic and syndromic supernumerary teeth
Proposed differential diagnosis and classification of non-syndromic and syndromic supernumerary teeth. Chenyue Zhang, et al. BMC Oral Health. 2026;26(NA). PMC13085303, F5

Comprehensive Clinical Diagnostic Pathway for SPNs

Possible Homo sapiens genes, matched automatically to the figure's text: SPN, RUNX2, ROR2, WNT5A, CREBBP, NHS, BCOR, APC, EP300, FAP
